Glycine biosynthesis in Synechococcus sp. (strain CC9605)

Class: Amino-acid biosynthesis

Sub-pathway: glycine from L-serine
Step 1 of 1: Serine hydroxymethyltransferase, gene glyA (Syncc9605_0253), UniProt Q3AN03, EC 2.1.2.1
  (6R)-5,10-methylene-5,6,7,8-tetrahydrofolate + glycine + H2O = (6S)-5,6,7,8-tetrahydrofolate + L-serine [RHEA:15481]
  Cofactors: pyridoxal 5'-phosphate
  Location: Cytoplasm
  Evidence for the pathway: by sequence model
